Pathway figure: SIRT2 controls the pentose phosphate switch
Paper: SIRT2 controls the pentose phosphate switch. Lindsay E Wu, et al. EMBO J. 2014 Jun 17;33(12):1287-1288. PMC4194117, F1
Text mining of the figure suggests these Homo sapiens genes: G6PD, SIRT2, SIRT1

Caption: SIRT2 mediates deacetylation and activation of glucose-6-phosphate dehydrogenase (G6PD), which catalyses the first committed step of the PPP. The PPP converts NADP+ to NADPH and regenerates the antioxidant glutathione (GSH). A product of the PPP, ribose-5-phosphate, is used as a substrate for NAD+synthesis to increase SIRT2 activity and further activate the PPP. In this way, small increases in NAD+ may be amplified and sustained. Patients with a G6PD deficiency may benefit from molecules that raise NAD levels. Conversely, a decline in NAD+ with age could have deleterious effects on antioxidant defences and may underlie aspects of normal aging.
